synaptamide
Homo sapiens, Comparative Toxicogenomics Database, MeSH C000628804

Synaptamide results in decreased phosphorylation of protein:
- AKT1 (PMID 27411387)

Interactions in context:
- Acetylcysteine inhibits the reaction [synaptamide results in decreased phosphorylation of AKT1 protein] (PMID 27411387)
- ALOX5 protein affects the reaction [synaptamide results in decreased phosphorylation of AKT1 protein] (PMID 27411387)
- CYP2J2 protein results in increased metabolism of synaptamide (PMID 28687674)

Effects on cell and tissue processes:
- 2,3,5-trimethyl-6-(12-hydroxy-5,10-dodecadiynyl)-1,4-benzoquinone inhibits the reaction [synaptamide results in decreased cellular metabolic process], in Hypopharynx, Cell Line, Tumor (PMID 27411387)
- 2,3,5-trimethyl-6-(12-hydroxy-5,10-dodecadiynyl)-1,4-benzoquinone inhibits the reaction [synaptamide results in decreased cellular metabolic process], in Larynx, Cell Line, Tumor (PMID 27411387)
- Acetylcysteine inhibits the reaction [synaptamide results in decreased cellular metabolic process], in Hypopharynx, Cell Line, Tumor (PMID 27411387)
- Acetylcysteine inhibits the reaction [synaptamide results in decreased cellular metabolic process], in Larynx, Cell Line, Tumor (PMID 27411387)
- ALOX5 protein affects the reaction [synaptamide results in decreased cellular metabolic process], in Larynx, Cell Line, Tumor (PMID 27411387)
- ALOX5 protein promotes the reaction [synaptamide results in decreased cellular metabolic process], in Hypopharynx, Cell Line, Tumor (PMID 27411387)
- ebselen inhibits the reaction [synaptamide results in decreased cellular metabolic process], in Hypopharynx, Cell Line, Tumor (PMID 27411387)
- ebselen inhibits the reaction [synaptamide results in decreased cellular metabolic process], in Larynx, Cell Line, Tumor (PMID 27411387)
- FAAH protein inhibits the reaction [synaptamide results in decreased cellular metabolic process], in Hypopharynx, Cell Line, Tumor (PMID 27411387)
- FAAH protein inhibits the reaction [synaptamide results in decreased cellular metabolic process], in Larynx, Cell Line, Tumor (PMID 27411387)
- Glutathione inhibits the reaction [synaptamide results in decreased cellular metabolic process], in Hypopharynx, Cell Line, Tumor (PMID 27411387)
- Glutathione inhibits the reaction [synaptamide results in decreased cellular metabolic process], in Larynx, Cell Line, Tumor (PMID 27411387)
- synaptamide results in decreased cellular metabolic process, in Hypopharynx, Cell Line, Tumor (PMID 27411387)
- synaptamide results in decreased cellular metabolic process, in Larynx, Cell Line, Tumor (PMID 27411387)
- zileuton inhibits the reaction [synaptamide results in decreased cellular metabolic process], in Hypopharynx, Cell Line, Tumor (PMID 27411387)
- zileuton inhibits the reaction [synaptamide results in decreased cellular metabolic process], in Larynx, Cell Line, Tumor (PMID 27411387)
- ALOX5 protein affects the reaction [[synaptamide affects reactive oxygen species metabolic process] which results in increased abundance of Reactive Oxygen Species], in Larynx, Cell Line, Tumor, Intracellular Space (PMID 27411387)
- ALOX5 protein promotes the reaction [[synaptamide affects reactive oxygen species metabolic process] which results in increased abundance of Reactive Oxygen Species], in Hypopharynx, Cell Line, Tumor, Intracellular Space (PMID 27411387)
- synaptamide affects reactive oxygen species metabolic process, in Hypopharynx, Cell Line, Tumor, Intracellular Space (PMID 27411387)
- synaptamide affects reactive oxygen species metabolic process, in Larynx, Cell Line, Tumor, Intracellular Space (PMID 27411387)
- [synaptamide affects reactive oxygen species metabolic process] which results in increased abundance of Reactive Oxygen Species, in Hypopharynx, Cell Line, Tumor, Intracellular Space (PMID 27411387)
- [synaptamide affects reactive oxygen species metabolic process] which results in increased abundance of Reactive Oxygen Species, in Larynx, Cell Line, Tumor, Intracellular Space (PMID 27411387)
